SELL (selectin L)
Homo sapiens, PhosphoSitePlus regulatory sites

Protein type: Membrane protein, integral
UniProt: P14151

Modified sites with a known effect (1):
- S364 phosphorylation: RLKKGKKsKRSMNDP | function: molecular association, regulation | protein binding: Calmodulin (disrupted) | PMID 25775539
